Organism: Homo sapiens
Source: DisGeNet, disease

Members (63):
1. ABCF1, ALB, CASP1, CCL11, CCL17, CCL19, CCL2, CCL20, CCL24, CCL3, CCL4, CCL7, CCL8, CCR1, CCR2, CCR6, CCR9, CD274, CD40LG, CLEC4A, COMMD1, CX3CL1, CXCL1, CXCL5, CXCL9, CXCR2, CXCR3, CYP1A1, DSG1, HLA-B, HLA-DQA1, HLA-DQB1, HLA-DRB1, HLA-DRB4, HLA-DRB5, HP, IFNG, IL13, IL16, IL17A, IL18, IL1B, IL1R1, IL1R2, IL2RB, IL4, IL5RA, IL6, IL6ST, ITGB2
2. KNG1, MAP2K6, MTHFR, MYLK, PF4, PPBP, SELP, SPP1, TAC1, TGFB1, TNF, TNFRSF1A, TNFRSF1B

Category: Allergic Reaction